spexin-1
Type: peptide

Targets:
- GAL2 receptor [GALR2] (agonist; pEC50 6.8; human; PMID 24517231)
- GAL3 receptor [GALR3] (agonist; pEC50 6.2; human; PMID 24517231)